Pathway figure: Graphical rendering of GRP78-dependent CRIPTO signaling driving stem-like tumor cell phenotypes
Paper: CRIPTO antagonist ALK4L75A-Fc inhibits breast cancer cell plasticity and adaptation to stress. Ozlen Balcioglu, et al. Breast Cancer Res. 2020;22:125. PMC7664111, F7
Text mining of the figure suggests these Homo sapiens genes: CRIPTO, NODAL, SRC, SMAD2, SMAD3
Text mining of the figure suggests these Mus musculus genes: fc, Cripto, Nodal, Src, Smad2, Smad3

Caption: Graphical rendering of GRP78-dependent CRIPTO signaling driving stem-like tumor cell phenotypes. Cellular stresses that promote GRP78 re-localization to the cell surface could render such cells susceptible to CRIPTO-mediated signaling that balances growth factor-like signaling with TGF-beta pathway signaling to promote growth and plasticity
